A drug

Properties
* Formula: C15H11I4NO4
* Exact mass: 792.6933
* Mol weight: 776.87

Efficacy
* Diagnostic aid, Radioactive agent

This drug is Thyroxine I 131 (USAN).
KEGG drug D06122

Cross-references
* CAS: 7019-69-4
* PubChem: 47207780
* LigandBox: D06122
* NIKKAJI: J9.820E
